One subsystem of iECIAI1_1343, a genome-scale metabolic model of Escherichia coli IAI1: 248 reactions and 26 genes (part 2 of 2).
The model file names no subsystems; reactions are grouped by the subsystem or pathway that their identifiers have in BiGG, VMH, KEGG or MetaCyc, so a group may be only a fragment of its pathway.

124. 2-acyl-glycerophospho-glycerol acyltransferase (n-C18:0)
   2-Acyl-sn-glycero-3-phosphoglycerol (n-C18:0) + ATP C10H12N5O13P3 + Octadecanoate (n-C18:0) -> AMP C10H12N5O7P + Phosphatidylglycerol (dioctadecanoyl, n-C18:0) + Diphosphate  (cytosol)
   Genes: aas

125. Acyl-(acyl carrier protein):phosphate acyltransferase (C18:1)
   H+ + Cis-octadec-11-enoyl-[acyl-carrier protein] (n-C18:1) + Phosphate -> Acyl carrier protein + Octadecanoyl-phosphate (n-C18:1)  (cytosol)
   Genes: acpP and plsX

126. Acylphosphatase (C18:1)
   H2O + Octadecanoyl-phosphate (n-C18:1) -> 2 H+ + Octadecenoate (n-C18:1) + Phosphate  (cytosol)
   Genes: yccX

127. 2-acyl-glycerophospho-ethanolamine acyltransferase (n-C18:1)
   2-Acyl-sn-glycero-3-phosphoethanolamine (n-C18:1) + ATP C10H12N5O13P3 + Octadecenoate (n-C18:1) -> AMP C10H12N5O7P + Phosphatidylethanolamine (dioctadec-11-enoyl, n-C18:1) + Diphosphate  (cytosol)
   Genes: aas

128. 2-acyl-glycerophospho-glycerol acyltransferase (n-C18:1)
   2-Acyl-sn-glycero-3-phosphoglycerol (n-C18:1) + ATP C10H12N5O13P3 + Octadecenoate (n-C18:1) -> AMP C10H12N5O7P + Phosphatidylglycerol (dioctadec-11-enoyl, n-C18:1) + Diphosphate  (cytosol)
   Genes: aas

129. Apolipoprotein N-acyltransferase (phosphatidylethanolamine, periplasm)
   Applipoprotein + Phosphatidylethanolamine (dihexadecanoyl, n-C16:0) -> 2-Acyl-sn-glycero-3-phosphoethanolamine (n-C16:0) + Lipoprotein  (periplasm)
   Genes: lnt and lpp

130. Aldose reductase (acetol)
   Acetol cytosol + H+ + NADH -> (R)-Propane-1,2-diol + NAD+  (cytosol)
   Genes: gldA

131. Glycerophosphodiester phosphodiesterase (Glycerophosphocholine), EC 3.1.4.46, 3.1.4.2
   Sn-Glycero-3-phosphocholine + H2O -> Choline C5H14NO + Glycerol 3-phosphate + H+  (periplasm)
   Genes: glpQ

132. Glycerophosphodiester phosphodiesterase (Glycerophosphoserine), EC 3.1.4.46
   Glycerophosphoserine + H2O -> Glycerol 3-phosphate + H+ + L-Serine  (periplasm)
   Genes: glpQ

133. Glycerophosphodiester phosphodiesterase (Glycerophosphoinositol), EC 3.1.4.44
   Sn-Glycero-3-phospho-1-inositol + H2O -> Glycerol 3-phosphate + H+ + Myo-Inositol  (periplasm)
   Genes: glpQ

134. Lysophospholipase L2 (2-acylglycerophosphotidate, n-C12:0), EC 3.1.1.5
   2-dodecanoyl-sn-glycerol 3-phosphate + H2O -> Dodecanoate (n-C12:0) + Glycerol 3-phosphate + 2 H+  (cytosol)
   Genes: pldB

135. Lysophospholipase L2 (2-acylglycerophosphotidate, n-C14:0), EC 3.1.1.5
   2-tetradecanoyl-sn-glycerol 3-phosphate + H2O -> Glycerol 3-phosphate + 2 H+ + Tetradecanoate (n-C14:0)  (cytosol)
   Genes: pldB

136. Lysophospholipase L2 (2-acylglycerophosphotidate, n-C14:1), EC 3.1.1.5
   2-tetradec-7-enoyl-sn-glycerol 3-phosphate + H2O -> Glycerol 3-phosphate + 2 H+ + Tetradecenoate (n-C14:1)  (cytosol)
   Genes: pldB

137. Lysophospholipase L2 (2-acylglycerophosphotidate, n-C16:0), EC 3.1.1.5
   2-hexadecanoyl-sn-glycerol 3-phosphate + H2O -> Glycerol 3-phosphate + 2 H+ + Hexadecanoate (n-C16:0)  (cytosol)
   Genes: pldB

138. Lysophospholipase L2 (2-acylglycerophosphotidate, n-C16:1)
   2-hexadec-9-enoyl-sn-glycerol 3-phosphate + H2O -> Glycerol 3-phosphate + 2 H+ + Hexadecenoate (n-C16:1)  (cytosol)
   Genes: pldB

139. Lysophospholipase L2 (2-acylglycerophosphotidate, n-C18:0), EC 3.1.1.5
   2-octadecanoyl-sn-glycerol 3-phosphate + H2O -> Glycerol 3-phosphate + 2 H+ + Octadecanoate (n-C18:0)  (cytosol)
   Genes: pldB

140. Lysophospholipase L2 (2-acylglycerophosphotidate, n-C18:1)
   2-octadec-11-enoyl-sn-glycerol 3-phosphate + H2O -> Glycerol 3-phosphate + 2 H+ + Octadecenoate (n-C18:1)  (cytosol)
   Genes: pldB

141. Lysophospholipase L2 (2-acylglycerophosphoethanolamine, n-C12:0)
   2-Acyl-sn-glycero-3-phosphoethanolamine (n-C12:0) + H2O -> Dodecanoate (n-C12:0) + Sn-Glycero-3-phosphoethanolamine + H+  (cytosol)
   Genes: pldB

142. Lysophospholipase L2 (2-acylglycerophosphoethanolamine, n-C14:0)
   2-Acyl-sn-glycero-3-phosphoethanolamine (n-C14:0) + H2O -> Sn-Glycero-3-phosphoethanolamine + H+ + Tetradecanoate (n-C14:0)  (cytosol)
   Genes: pldB

143. Lysophospholipase L2 (2-acylglycerophosphoethanolamine, n-C14:1)
   2-Acyl-sn-glycero-3-phosphoethanolamine (n-C14:1) + H2O -> Sn-Glycero-3-phosphoethanolamine + H+ + Tetradecenoate (n-C14:1)  (cytosol)
   Genes: pldB

144. Lysophospholipase L2 (2-acylglycerophosphoethanolamine, n-C16:0), EC 3.1.1.5
   2-Acyl-sn-glycero-3-phosphoethanolamine (n-C16:0) + H2O -> Sn-Glycero-3-phosphoethanolamine + H+ + Hexadecanoate (n-C16:0)  (cytosol)
   Genes: pldB

145. Lysophospholipase L2 (2-acylglycerophosphoethanolamine, n-C16:1)
   2-Acyl-sn-glycero-3-phosphoethanolamine (n-C16:1) + H2O -> Sn-Glycero-3-phosphoethanolamine + H+ + Hexadecenoate (n-C16:1)  (cytosol)
   Genes: pldB

146. Lysophospholipase L2 (2-acylglycerophosphoethanolamine, n-C18:0), EC 3.1.1.5
   2-Acyl-sn-glycero-3-phosphoethanolamine (n-C18:0) + H2O -> Sn-Glycero-3-phosphoethanolamine + H+ + Octadecanoate (n-C18:0)  (cytosol)
   Genes: pldB

147. Lysophospholipase L2 (2-acylglycerophosphoethanolamine, n-C18:1)
   2-Acyl-sn-glycero-3-phosphoethanolamine (n-C18:1) + H2O -> Sn-Glycero-3-phosphoethanolamine + H+ + Octadecenoate (n-C18:1)  (cytosol)
   Genes: pldB

148. Lysophospholipase L2 (2-acylglycerophosphoglycerol, n-C12:0)
   2-Acyl-sn-glycero-3-phosphoglycerol (n-C12:0) + H2O -> Dodecanoate (n-C12:0) + Glycerophosphoglycerol + H+  (cytosol)
   Genes: pldB

149. Lysophospholipase L2 (2-acylglycerophosphoglycerol, n-C14:0)
   2-Acyl-sn-glycero-3-phosphoglycerol (n-C14:0) + H2O -> Glycerophosphoglycerol + H+ + Tetradecanoate (n-C14:0)  (cytosol)
   Genes: pldB

150. Lysophospholipase L2 (2-acylglycerophosphoglycerol, n-C14:1)
   2-Acyl-sn-glycero-3-phosphoglycerol (n-C14:1) + H2O -> Glycerophosphoglycerol + H+ + Tetradecenoate (n-C14:1)  (cytosol)
   Genes: pldB

151. Lysophospholipase L2 (2-acylglycerophosphoglycerol, n-C16:0)
   2-Acyl-sn-glycero-3-phosphoglycerol (n-C16:0) + H2O -> Glycerophosphoglycerol + H+ + Hexadecanoate (n-C16:0)  (cytosol)
   Genes: pldB

152. Lysophospholipase L2 (2-acylglycerophosphoglycerol, n-C16:1)
   2-Acyl-sn-glycero-3-phosphoglycerol (n-C16:1) + H2O -> Glycerophosphoglycerol + H+ + Hexadecenoate (n-C16:1)  (cytosol)
   Genes: pldB

153. Lysophospholipase L2 (2-acylglycerophosphoglycerol, n-C18:0)
   2-Acyl-sn-glycero-3-phosphoglycerol (n-C18:0) + H2O -> Glycerophosphoglycerol + H+ + Octadecanoate (n-C18:0)  (cytosol)
   Genes: pldB

154. Lysophospholipase L2 (2-acylglycerophosphoglycerol, n-C18:1)
   2-Acyl-sn-glycero-3-phosphoglycerol (n-C18:1) + H2O -> Glycerophosphoglycerol + H+ + Octadecenoate (n-C18:1)  (cytosol)
   Genes: pldB

155. Phospholipase A1 (phosphatidylethanolamine, n-C12:0) (periplasm)
   H2O + Phosphatidylethanolamine (didodecanoyl, n-C12:0) -> 2-Acyl-sn-glycero-3-phosphoethanolamine (n-C12:0) + Dodecanoate (n-C12:0) + H+  (periplasm)
   Genes: pldA

156. Phospholipase A1 (phosphatidylethanolamine, n-C14:0) (periplasm)
   H2O + Phosphatidylethanolamine (ditetradecanoyl, n-C14:0) -> 2-Acyl-sn-glycero-3-phosphoethanolamine (n-C14:0) + H+ + Tetradecanoate (n-C14:0)  (periplasm)
   Genes: pldA

157. Phospholipase A1 (phosphatidylethanolamine, n-C14:1) (periplasm)
   H2O + Phosphatidylethanolamine (ditetradec-7-enoyl, n-C14:1) -> 2-Acyl-sn-glycero-3-phosphoethanolamine (n-C14:1) + H+ + Tetradecenoate (n-C14:1)  (periplasm)
   Genes: pldA

158. Phospholipase A1 (phosphatidylethanolamine, n-C16:0) (periplasm), EC 3.1.1.32
   H2O + Phosphatidylethanolamine (dihexadecanoyl, n-C16:0) -> 2-Acyl-sn-glycero-3-phosphoethanolamine (n-C16:0) + H+ + Hexadecanoate (n-C16:0)  (periplasm)
   Genes: pldA

159. Phospholipase A1 (phosphatidylethanolamine, n-C16:1) (periplasm)
   H2O + Phosphatidylethanolamine (dihexadec-9enoyl, n-C16:1) -> 2-Acyl-sn-glycero-3-phosphoethanolamine (n-C16:1) + H+ + Hexadecenoate (n-C16:1)  (periplasm)
   Genes: pldA

160. Phospholipase A1 (phosphatidylethanolamine, n-C18:0) (periplasm), EC 3.1.1.32
   H2O + Phosphatidylethanolamine (dioctadecanoyl, n-C18:0) -> 2-Acyl-sn-glycero-3-phosphoethanolamine (n-C18:0) + H+ + Octadecanoate (n-C18:0)  (periplasm)
   Genes: pldA

161. Phospholipase A1 (phosphatidylethanolamine, n-C18:1) (periplasm)
   H2O + Phosphatidylethanolamine (dioctadec-11-enoyl, n-C18:1) -> 2-Acyl-sn-glycero-3-phosphoethanolamine (n-C18:1) + H+ + Octadecenoate (n-C18:1)  (periplasm)
   Genes: pldA

162. Phospholipase A2 (phosphatidylethanolamine, n-C12:0) (periplasm)
   H2O + Phosphatidylethanolamine (didodecanoyl, n-C12:0) -> 1-Acyl-sn-glycero-3-phosphoethanolamine (n-C12:0) + Dodecanoate (n-C12:0) + H+  (periplasm)
   Genes: pldA

163. Lysophospholipase L1 (2-acylglycerophosphoethanolamine, n-C12:0) (periplasm)
   1-Acyl-sn-glycero-3-phosphoethanolamine (n-C12:0) + H2O -> Dodecanoate (n-C12:0) + Sn-Glycero-3-phosphoethanolamine + H+  (periplasm)
   Genes: tesA

164. Glycerophosphodiester phosphodiesterase (Glycerophosphoethanolamine), EC 3.1.4.46, 3.1.4.2
   Sn-Glycero-3-phosphoethanolamine + H2O -> Ethanolamine + Glycerol 3-phosphate + H+  (periplasm)
   Genes: glpQ

165. Phospholipase A2 (phosphatidylethanolamine, n-C14:0) (periplasm)
   H2O + Phosphatidylethanolamine (ditetradecanoyl, n-C14:0) -> 1-Acyl-sn-glycero-3-phosphoethanolamine (n-C14:0) + H+ + Tetradecanoate (n-C14:0)  (periplasm)
   Genes: pldA

166. Lysophospholipase L1 (2-acylglycerophosphoethanolamine, n-C14:0) (periplasm)
   1-Acyl-sn-glycero-3-phosphoethanolamine (n-C14:0) + H2O -> Sn-Glycero-3-phosphoethanolamine + H+ + Tetradecanoate (n-C14:0)  (periplasm)
   Genes: tesA

167. Phospholipase A2 (phosphatidylethanolamine, n-C14:1) (periplasm)
   H2O + Phosphatidylethanolamine (ditetradec-7-enoyl, n-C14:1) -> 1-Acyl-sn-glycero-3-phosphoethanolamine (n-C14:1) + H+ + Tetradecenoate (n-C14:1)  (periplasm)
   Genes: pldA

168. Lysophospholipase L1 (2-acylglycerophosphoethanolamine, n-C14:1) (periplasm)
   1-Acyl-sn-glycero-3-phosphoethanolamine (n-C14:1) + H2O -> Sn-Glycero-3-phosphoethanolamine + H+ + Tetradecenoate (n-C14:1)  (periplasm)
   Genes: tesA

169. Phospholipase A2 (phosphatidylethanolamine, n-C16:0) (periplasm)
   H2O + Phosphatidylethanolamine (dihexadecanoyl, n-C16:0) -> 1-Acyl-sn-glycero-3-phosphoethanolamine (n-C16:0) + H+ + Hexadecanoate (n-C16:0)  (periplasm)
   Genes: pldA

170. Lysophospholipase L1 (2-acylglycerophosphoethanolamine, n-C16:0) (periplasm)
   1-Acyl-sn-glycero-3-phosphoethanolamine (n-C16:0) + H2O -> Sn-Glycero-3-phosphoethanolamine + H+ + Hexadecanoate (n-C16:0)  (periplasm)
   Genes: tesA

171. Phospholipase A2 (phosphatidylethanolamine, n-C16:1) (periplasm)
   H2O + Phosphatidylethanolamine (dihexadec-9enoyl, n-C16:1) -> 1-Acyl-sn-glycero-3-phosphoethanolamine (n-C16:1) + H+ + Hexadecenoate (n-C16:1)  (periplasm)
   Genes: pldA

172. Lysophospholipase L1 (2-acylglycerophosphoethanolamine, n-C16:1) (periplasm)
   1-Acyl-sn-glycero-3-phosphoethanolamine (n-C16:1) + H2O -> Sn-Glycero-3-phosphoethanolamine + H+ + Hexadecenoate (n-C16:1)  (periplasm)
   Genes: tesA

173. Phospholipase A2 (phosphatidylethanolamine, n-C18:0) (periplasm)
   H2O + Phosphatidylethanolamine (dioctadecanoyl, n-C18:0) -> 1-Acyl-sn-glycero-3-phosphoethanolamine (n-C18:0) + H+ + Octadecanoate (n-C18:0)  (periplasm)
   Genes: pldA

174. Lysophospholipase L1 (2-acylglycerophosphoethanolamine, n-C18:0) (periplasm)
   1-Acyl-sn-glycero-3-phosphoethanolamine (n-C18:0) + H2O -> Sn-Glycero-3-phosphoethanolamine + H+ + Octadecanoate (n-C18:0)  (periplasm)
   Genes: tesA

175. Phospholipase A2 (phosphatidylethanolamine, n-C18:1) (periplasm)
   H2O + Phosphatidylethanolamine (dioctadec-11-enoyl, n-C18:1) -> 1-Acyl-sn-glycero-3-phosphoethanolamine (n-C18:1) + H+ + Octadecenoate (n-C18:1)  (periplasm)
   Genes: pldA

176. Lysophospholipase L1 (2-acylglycerophosphoethanolamine, n-C18:1) (periplasm)
   1-Acyl-sn-glycero-3-phosphoethanolamine (n-C18:1) + H2O -> Sn-Glycero-3-phosphoethanolamine + H+ + Octadecenoate (n-C18:1)  (periplasm)
   Genes: tesA

177. Phosphatidylglycerol phosphate phosphatase (periplasm, n-C14:0), EC 3.1.3.27
   H2O + Phosphatidylglycerophosphate (didodecanoyl, n-C12:0) -> Phosphatidylglycerol (didodecanoyl, n-C12:0) + Phosphate  (periplasm)
   Genes: pgpA or pgpB

178. Cardiolipin synthase (periplasmic, n-C12:0)
   2 Phosphatidylglycerol (didodecanoyl, n-C12:0) <-> Cardiolipin (tetradodecanoyl, n-C12:0) + Glycerol  (periplasm)
   Genes: ybhO or cls

179. Cardiolipin hydrolase (periplasm, n-C12:0)
   Cardiolipin (tetradodecanoyl, n-C12:0) + H2O -> H+ + 1,2-didodecanoyl-sn-glycerol 3-phosphate + Phosphatidylglycerol (didodecanoyl, n-C12:0)  (periplasm)

180. Phospholipase A2 (phosphatidate, n-C12:0) (periplasm), EC 3.1.1.4
   H2O + 1,2-didodecanoyl-sn-glycerol 3-phosphate -> 1-dodecanoyl-sn-glycerol 3-phosphate + Dodecanoate (n-C12:0) + H+  (periplasm)
   Genes: pldA

181. Lysophospholipase L1 (2-acylglycerophosphotidate, n-C12:0) (periplasm), EC 3.1.1.5
   1-dodecanoyl-sn-glycerol 3-phosphate + H2O -> Dodecanoate (n-C12:0) + Glycerol 3-phosphate + H+  (periplasm)
   Genes: tesA

182. Phosphatidate phosphatase (periplasmic, n-C12:0)
   H2O + 1,2-didodecanoyl-sn-glycerol 3-phosphate -> 1,2-Diacyl-sn-glycerol (didodecanoyl, n-C12:0) + Phosphate  (periplasm)
   Genes: pgpB

183. Phospholipase A1 (phosphatidate, n-C12:0) (periplasm), EC 3.1.1.32
   H2O + 1,2-didodecanoyl-sn-glycerol 3-phosphate -> 2-dodecanoyl-sn-glycerol 3-phosphate + Dodecanoate (n-C12:0)  (periplasm)
   Genes: pldA

184. Phospholipase A1 (phosphatidylglycerol, n-C12:0) (periplasm)
   H2O + Phosphatidylglycerol (didodecanoyl, n-C12:0) -> 2-Acyl-sn-glycero-3-phosphoglycerol (n-C12:0) + Dodecanoate (n-C12:0) + H+  (periplasm)
   Genes: pldA

185. Phospholipase A2 (phosphatidylglycerol, n-C12:0) (periplasm)
   H2O + Phosphatidylglycerol (didodecanoyl, n-C12:0) -> 1-Acyl-sn-glycero-3-phosphoglycerol (n-C12:0) + Dodecanoate (n-C12:0) + H+  (periplasm)
   Genes: pldA

186. Lysophospholipase L1 (2-acylglycerophosphoglycerol, n-C12:0) (periplasm)
   1-Acyl-sn-glycero-3-phosphoglycerol (n-C12:0) + H2O -> Dodecanoate (n-C12:0) + Glycerophosphoglycerol + H+  (periplasm)
   Genes: tesA

187. Glycerophosphodiester phosphodiesterase (Glycerophosphoglycerol), EC 3.1.4.46
   Glycerophosphoglycerol + H2O -> Glycerol 3-phosphate + Glycerol + H+  (periplasm)
   Genes: glpQ

188. Cardiolipin synthase (periplasmic, n-C14:0)
   2 Phosphatidylglycerol (ditetradecanoyl, n-C14:0) <-> Cardiolipin (tetratetradecanoyl, n-C14:0) + Glycerol  (periplasm)
   Genes: cls or ybhO

189. Cardiolipin hydrolase (periplasm, n-C14:0)
   Cardiolipin (tetratetradecanoyl, n-C14:0) + H2O -> H+ + 1,2-ditetradecanoyl-sn-glycerol 3-phosphate + Phosphatidylglycerol (ditetradecanoyl, n-C14:0)  (periplasm)

190. Phospholipase A2 (phosphatidate, n-C14:0) (periplasm), EC 3.1.1.4
   H2O + 1,2-ditetradecanoyl-sn-glycerol 3-phosphate -> 1-tetradecanoyl-sn-glycerol 3-phosphate + H+ + Tetradecanoate (n-C14:0)  (periplasm)
   Genes: pldA

191. Lysophospholipase L1 (2-acylglycerophosphotidate, n-C14:0) (periplasm), EC 3.1.1.5
   1-tetradecanoyl-sn-glycerol 3-phosphate + H2O -> Glycerol 3-phosphate + H+ + Tetradecanoate (n-C14:0)  (periplasm)
   Genes: tesA

192. Phosphatidate phosphatase (periplasmic, n-C14:0)
   H2O + 1,2-ditetradecanoyl-sn-glycerol 3-phosphate -> 1,2-Diacyl-sn-glycerol (ditetradecanoyl, n-C14:0) + Phosphate  (periplasm)
   Genes: pgpB

193. Phospholipase A1 (phosphatidate, n-C14:0) (periplasm), EC 3.1.1.32
   H2O + 1,2-ditetradecanoyl-sn-glycerol 3-phosphate -> 2-tetradecanoyl-sn-glycerol 3-phosphate + Tetradecanoate (n-C14:0)  (periplasm)
   Genes: pldA

194. Phospholipase A1 (phosphatidylglycerol, n-C14:0) (periplasm)
   H2O + Phosphatidylglycerol (ditetradecanoyl, n-C14:0) -> 2-Acyl-sn-glycero-3-phosphoglycerol (n-C14:0) + H+ + Tetradecanoate (n-C14:0)  (periplasm)
   Genes: pldA

195. Phospholipase A2 (phosphatidylglycerol, n-C14:0) (periplasm)
   H2O + Phosphatidylglycerol (ditetradecanoyl, n-C14:0) -> 1-Acyl-sn-glycero-3-phosphoglycerol (n-C14:0) + H+ + Tetradecanoate (n-C14:0)  (periplasm)
   Genes: pldA

196. Lysophospholipase L1 (2-acylglycerophosphoglycerol, n-C14:0) (periplasm)
   1-Acyl-sn-glycero-3-phosphoglycerol (n-C14:0) + H2O -> Glycerophosphoglycerol + H+ + Tetradecanoate (n-C14:0)  (periplasm)
   Genes: tesA

197. Cardiolipin synthase (periplasmic, n-C14:1)
   2 Phosphatidylglycerol (ditetradec-7-enoyl, n-C14:1) <-> Cardiolipin (tetratetradec-7-enoyl, n-C14:1) + Glycerol  (periplasm)
   Genes: ybhO or cls

198. Cardiolipin hydrolase (periplasm, n-C14:1)
   Cardiolipin (tetratetradec-7-enoyl, n-C14:1) + H2O -> H+ + 1,2-ditetradec-7-enoyl-sn-glycerol 3-phosphate + Phosphatidylglycerol (ditetradec-7-enoyl, n-C14:1)  (periplasm)

199. Phospholipase A2 (phosphatidate, n-C14:1) (periplasm), EC 3.1.1.4
   H2O + 1,2-ditetradec-7-enoyl-sn-glycerol 3-phosphate -> 1-tetradec-7-enoyl-sn-glycerol 3-phosphate + H+ + Tetradecenoate (n-C14:1)  (periplasm)
   Genes: pldA

200. Lysophospholipase L1 (2-acylglycerophosphotidate, n-C14:1) (periplasm), EC 3.1.1.5
   1-tetradec-7-enoyl-sn-glycerol 3-phosphate + H2O -> Glycerol 3-phosphate + H+ + Tetradecenoate (n-C14:1)  (periplasm)
   Genes: tesA

201. Phosphatidate phosphatase (periplasmic, n-C14:1)
   H2O + 1,2-ditetradec-7-enoyl-sn-glycerol 3-phosphate -> 1,2-Diacyl-sn-glycerol (ditetradec-7-enoyl, n-C14:1) + Phosphate  (periplasm)
   Genes: pgpB

202. Phospholipase A1 (phosphatidate, n-C14:1) (periplasm), EC 3.1.1.32
   H2O + 1,2-ditetradec-7-enoyl-sn-glycerol 3-phosphate -> 2-tetradec-7-enoyl-sn-glycerol 3-phosphate + Tetradecenoate (n-C14:1)  (periplasm)
   Genes: pldA

203. Phospholipase A1 (phosphatidylglycerol, n-C14:1) (periplasm)
   H2O + Phosphatidylglycerol (ditetradec-7-enoyl, n-C14:1) -> 2-Acyl-sn-glycero-3-phosphoglycerol (n-C14:1) + H+ + Tetradecenoate (n-C14:1)  (periplasm)
   Genes: pldA

204. Phospholipase A2 (phosphatidylglycerol, n-C14:1) (periplasm)
   H2O + Phosphatidylglycerol (ditetradec-7-enoyl, n-C14:1) -> 1-Acyl-sn-glycero-3-phosphoglycerol (n-C14:1) + H+ + Tetradecenoate (n-C14:1)  (periplasm)
   Genes: pldA

205. Lysophospholipase L1 (2-acylglycerophosphoglycerol, n-C14:1) (periplasm)
   1-Acyl-sn-glycero-3-phosphoglycerol (n-C14:1) + H2O -> Glycerophosphoglycerol + H+ + Tetradecenoate (n-C14:1)  (periplasm)
   Genes: tesA

206. Cardiolipin synthase (periplasmic, n-C16:0)
   2 Phosphatidylglycerol (dihexadecanoyl, n-C16:0) <-> Cardiolipin (tetrahexadecanoyl, n-C16:0) + Glycerol  (periplasm)
   Genes: ybhO or cls

207. Cardiolipin hydrolase (periplasm, n-C16:0)
   Cardiolipin (tetrahexadecanoyl, n-C16:0) + H2O -> H+ + 1,2-dihexadecanoyl-sn-glycerol 3-phosphate + Phosphatidylglycerol (dihexadecanoyl, n-C16:0)  (periplasm)

208. Phospholipase A2 (phosphatidate, n-C16:0) (periplasm), EC 3.1.1.4
   H2O + 1,2-dihexadecanoyl-sn-glycerol 3-phosphate -> 1-hexadecanoyl-sn-glycerol 3-phosphate + H+ + Hexadecanoate (n-C16:0)  (periplasm)
   Genes: pldA

209. Lysophospholipase L1 (2-acylglycerophosphotidate, n-C16:0) (periplasm), EC 3.1.1.5
   1-hexadecanoyl-sn-glycerol 3-phosphate + H2O -> Glycerol 3-phosphate + H+ + Hexadecanoate (n-C16:0)  (periplasm)
   Genes: tesA

210. Phosphatidate phosphatase (periplasmic, n-C16:0), EC 3.1.3.4
   H2O + 1,2-dihexadecanoyl-sn-glycerol 3-phosphate -> 1,2-Diacyl-sn-glycerol (dihexadecanoyl, n-C16:0) + Phosphate  (periplasm)
   Genes: pgpB

211. Phospholipase A1 (phosphatidate, n-C16:0) (periplasm), EC 3.1.1.32
   H2O + 1,2-dihexadecanoyl-sn-glycerol 3-phosphate -> 2-hexadecanoyl-sn-glycerol 3-phosphate + Hexadecanoate (n-C16:0)  (periplasm)
   Genes: pldA

212. Apolipoprotein N-acyltransferase (phosphatidylglycerol, periplasm)
   Applipoprotein + Phosphatidylglycerol (dihexadecanoyl, n-C16:0) -> 2-Acyl-sn-glycero-3-phosphoglycerol (n-C16:0) + Lipoprotein  (periplasm)
   Genes: lnt and lpp

213. Phospholipase A1 (phosphatidylglycerol, n-C16:0) (periplasm)
   H2O + Phosphatidylglycerol (dihexadecanoyl, n-C16:0) -> 2-Acyl-sn-glycero-3-phosphoglycerol (n-C16:0) + H+ + Hexadecanoate (n-C16:0)  (periplasm)
   Genes: pldA

214. Phospholipase A2 (phosphatidylglycerol, n-C16:0) (periplasm)
   H2O + Phosphatidylglycerol (dihexadecanoyl, n-C16:0) -> 1-Acyl-sn-glycero-3-phosphoglycerol (n-C16:0) + H+ + Hexadecanoate (n-C16:0)  (periplasm)
   Genes: pldA

215. Lysophospholipase L1 (2-acylglycerophosphoglycerol, n-C16:0) (periplasm)
   1-Acyl-sn-glycero-3-phosphoglycerol (n-C16:0) + H2O -> Glycerophosphoglycerol + H+ + Hexadecanoate (n-C16:0)  (periplasm)
   Genes: tesA

216. Cardiolipin synthase (periplasmic, n-C16:1)
   2 Phosphatidylglycerol (dihexadec-9-enoyl, n-C16:1) <-> Cardiolipin (tetrahexadec-9-enoyl, n-C16:1) + Glycerol  (periplasm)
   Genes: cls or ybhO

217. Cardiolipin hydrolase (periplasm, n-C16:1)
   Cardiolipin (tetrahexadec-9-enoyl, n-C16:1) + H2O -> H+ + 1,2-dihexadec-9-enoyl-sn-glycerol 3-phosphate + Phosphatidylglycerol (dihexadec-9-enoyl, n-C16:1)  (periplasm)

218. Phospholipase A2 (phosphatidate, n-C16:1) (periplasm)
   H2O + 1,2-dihexadec-9-enoyl-sn-glycerol 3-phosphate -> 1-hexadec-9-enoyl-sn-glycerol 3-phosphate + H+ + Hexadecenoate (n-C16:1)  (periplasm)
   Genes: pldA

219. Lysophospholipase L1 (2-acylglycerophosphotidate, n-C16:1) (periplasm)
   1-hexadec-9-enoyl-sn-glycerol 3-phosphate + H2O -> Glycerol 3-phosphate + H+ + Hexadecenoate (n-C16:1)  (periplasm)
   Genes: tesA

220. Phosphatidate phosphatase (periplasmic, n-C16:1)
   H2O + 1,2-dihexadec-9-enoyl-sn-glycerol 3-phosphate -> 1,2-Diacyl-sn-glycerol (dihexadec-9-enoyl, n-C16:1) + Phosphate  (periplasm)
   Genes: pgpB

221. Phospholipase A1 (phosphatidate, n-C16:1) (periplasm)
   H2O + 1,2-dihexadec-9-enoyl-sn-glycerol 3-phosphate -> 2-hexadec-9-enoyl-sn-glycerol 3-phosphate + Hexadecenoate (n-C16:1)  (periplasm)
   Genes: pldA

222. Phospholipase A1 (phosphatidylglycerol, n-C16:1) (periplasm)
   H2O + Phosphatidylglycerol (dihexadec-9-enoyl, n-C16:1) -> 2-Acyl-sn-glycero-3-phosphoglycerol (n-C16:1) + H+ + Hexadecenoate (n-C16:1)  (periplasm)
   Genes: pldA

223. Phospholipase A2 (phosphatidylglycerol, n-C16:1) (periplasm)
   H2O + Phosphatidylglycerol (dihexadec-9-enoyl, n-C16:1) -> 1-Acyl-sn-glycero-3-phosphoglycerol (n-C16:1) + H+ + Hexadecenoate (n-C16:1)  (periplasm)
   Genes: pldA

224. Lysophospholipase L1 (2-acylglycerophosphoglycerol, n-C16:1) (periplasm)
   1-Acyl-sn-glycero-3-phosphoglycerol (n-C16:1) + H2O -> Glycerophosphoglycerol + H+ + Hexadecenoate (n-C16:1)  (periplasm)
   Genes: tesA

225. Cardiolipin synthase (periplasmic, n-C18:0)
   2 Phosphatidylglycerol (dioctadecanoyl, n-C18:0) <-> Cardiolipin (tetraoctadecanoyl, n-C18:0) + Glycerol  (periplasm)
   Genes: ybhO or cls

226. Cardiolipin hydrolase (periplasm, n-C18:0)
   Cardiolipin (tetraoctadecanoyl, n-C18:0) + H2O -> H+ + 1,2-dioctadecanoyl-sn-glycerol 3-phosphate + Phosphatidylglycerol (dioctadecanoyl, n-C18:0)  (periplasm)

227. Phospholipase A2 (phosphatidate, n-C18:0) (periplasm), EC 3.1.1.4
   H2O + 1,2-dioctadecanoyl-sn-glycerol 3-phosphate -> 1-octadecanoyl-sn-glycerol 3-phosphate + H+ + Octadecanoate (n-C18:0)  (periplasm)
   Genes: pldA

228. Lysophospholipase L1 (2-acylglycerophosphotidate, n-C18:0) (periplasm), EC 3.1.1.5
   1-octadecanoyl-sn-glycerol 3-phosphate + H2O -> Glycerol 3-phosphate + H+ + Octadecanoate (n-C18:0)  (periplasm)
   Genes: tesA

229. Phosphatidate phosphatase (periplasmic, n-C18:0)
   H2O + 1,2-dioctadecanoyl-sn-glycerol 3-phosphate -> 1,2-Diacyl-sn-glycerol (dioctadecanoyl, n-C18:0) + Phosphate  (periplasm)
   Genes: pgpB

230. Phospholipase A1 (phosphatidate, n-C18:0) (periplasm), EC 3.1.1.32
   H2O + 1,2-dioctadecanoyl-sn-glycerol 3-phosphate -> 2-octadecanoyl-sn-glycerol 3-phosphate + Octadecanoate (n-C18:0)  (periplasm)
   Genes: pldA

231. Phospholipase A1 (phosphatidylglycerol, n-C18:0) (periplasm)
   H2O + Phosphatidylglycerol (dioctadecanoyl, n-C18:0) -> 2-Acyl-sn-glycero-3-phosphoglycerol (n-C18:0) + H+ + Octadecanoate (n-C18:0)  (periplasm)
   Genes: pldA

232. Phospholipase A2 (phosphatidylglycerol, n-C18:0) (periplasm)
   H2O + Phosphatidylglycerol (dioctadecanoyl, n-C18:0) -> 1-Acyl-sn-glycero-3-phosphoglycerol (n-C18:0) + H+ + Octadecanoate (n-C18:0)  (periplasm)
   Genes: pldA

233. Lysophospholipase L1 (2-acylglycerophosphoglycerol, n-C18:0) (periplasm)
   1-Acyl-sn-glycero-3-phosphoglycerol (n-C18:0) + H2O -> Glycerophosphoglycerol + H+ + Octadecanoate (n-C18:0)  (periplasm)
   Genes: tesA

234. Cardiolipin synthase (periplasmic, n-C18:1)
   2 Phosphatidylglycerol (dioctadec-11-enoyl, n-C18:1) <-> Cardiolipin (tetraoctadec-11-enoyl, n-C18:1) + Glycerol  (periplasm)
   Genes: ybhO or cls

235. Cardiolipin hydrolase (periplasm, n-C18:1)
   Cardiolipin (tetraoctadec-11-enoyl, n-C18:1) + H2O -> H+ + 1,2-dioctadec-11-enoyl-sn-glycerol 3-phosphate + Phosphatidylglycerol (dioctadec-11-enoyl, n-C18:1)  (periplasm)

236. Phospholipase A1 (phosphatidate, n-C18:1) (periplasm)
   H2O + 1,2-dioctadec-11-enoyl-sn-glycerol 3-phosphate -> 2-octadec-11-enoyl-sn-glycerol 3-phosphate + Octadecenoate (n-C18:1)  (periplasm)
   Genes: pldA

237. Phospholipase A2 (phosphatidate, n-C18:1) (periplasm)
   H2O + 1,2-dioctadec-11-enoyl-sn-glycerol 3-phosphate -> 1-octadec-11-enoyl-sn-glycerol 3-phosphate + H+ + Octadecenoate (n-C18:1)  (periplasm)
   Genes: pldA

238. Lysophospholipase L1 (2-acylglycerophosphotidate, n-C18:1) (periplasm)
   1-octadec-11-enoyl-sn-glycerol 3-phosphate + H2O -> Glycerol 3-phosphate + H+ + Octadecenoate (n-C18:1)  (periplasm)
   Genes: tesA

239. Phosphatidate phosphatase (periplasmic, n-C18:1)
   H2O + 1,2-dioctadec-11-enoyl-sn-glycerol 3-phosphate -> 1,2-Diacyl-sn-glycerol (dioctadec-11-enoyl, n-C18:1) + Phosphate  (periplasm)
   Genes: pgpB

240. Phospholipase A1 (phosphatidylglycerol, n-C18:1) (periplasm)
   H2O + Phosphatidylglycerol (dioctadec-11-enoyl, n-C18:1) -> 2-Acyl-sn-glycero-3-phosphoglycerol (n-C18:1) + H+ + Octadecenoate (n-C18:1)  (periplasm)
   Genes: pldA

241. Phospholipase A2 (phosphatidylglycerol, n-C18:1) (periplasm)
   H2O + Phosphatidylglycerol (dioctadec-11-enoyl, n-C18:1) -> 1-Acyl-sn-glycero-3-phosphoglycerol (n-C18:1) + H+ + Octadecenoate (n-C18:1)  (periplasm)
   Genes: pldA

242. Lysophospholipase L1 (2-acylglycerophosphoglycerol, n-C18:1) (periplasm)
   1-Acyl-sn-glycero-3-phosphoglycerol (n-C18:1) + H2O -> Glycerophosphoglycerol + H+ + Octadecenoate (n-C18:1)  (periplasm)
   Genes: tesA

243. Phosphatidylglycerol phosphate phosphatase (periplasm, n-C14:0)
   H2O + Phosphatidylglycerophosphate (ditetradecanoyl, n-C14:0) -> Phosphatidylglycerol (ditetradecanoyl, n-C14:0) + Phosphate  (periplasm)
   Genes: pgpA or pgpB

244. Phosphatidylglycerol phosphate phosphatase (periplasm, n-C14:1)
   H2O + Phosphatidylglycerophosphate (ditetradec-7-enoyl, n-C14:1) -> Phosphatidylglycerol (ditetradec-7-enoyl, n-C14:1) + Phosphate  (periplasm)
   Genes: pgpA or pgpB

245. Phosphatidylglycerol phosphate phosphatase (periplasm, n-C16:0), EC 3.1.3.27
   H2O + Phosphatidylglycerophosphate (dihexadecanoyl, n-C16:0) -> Phosphatidylglycerol (dihexadecanoyl, n-C16:0) + Phosphate  (periplasm)
   Genes: pgpA or pgpB

246. Phosphatidylglycerol phosphate phosphatase (periplasm, n-C16:1), EC 3.1.3.27
   H2O + Phosphatidylglycerophosphate (dihexadec-9-enoyl, n-C16:1) -> Phosphatidylglycerol (dihexadec-9-enoyl, n-C16:1) + Phosphate  (periplasm)
   Genes: pgpA or pgpB

247. Phosphatidylglycerol phosphate phosphatase (periplasm, n-C18:0), EC 3.1.3.27
   H2O + Phosphatidylglycerophosphate (dioctadecanoyl, n-C18:0) -> Phosphatidylglycerol (dioctadecanoyl, n-C18:0) + Phosphate  (periplasm)
   Genes: pgpA or pgpB

248. Phosphatidylglycerol phosphate phosphatase (periplasm, n-C18:1), EC 3.1.3.27
   H2O + Phosphatidylglycerophosphate (dioctadec-11-enoyl, n-C18:1) -> Phosphatidylglycerol (dioctadec-11-enoyl, n-C18:1) + Phosphate  (periplasm)
   Genes: pgpA or pgpB

Subsystem: Glycerophospholipid metabolism